Obidoxime Chloride
Macaca mulatta, Comparative Toxicogenomics Database, MeSH D009768

Interactions in context:
- Obidoxime Chloride inhibits the reaction [Paraoxon results in decreased activity of ACHE protein] (PMID 19428926, 20156534, 20971170)
- Obidoxime Chloride inhibits the reaction [Sarin results in decreased activity of ACHE protein] (PMID 19428926, 20156534)
